Kinetic measurements of one enzymatic reaction
Rhodococcus globerulus: Ammonia-lyases (EC 4.3.1), oxd (Q76EV4). Source: A gene cluster responsible for alkylaldoxime metabolism coexisting with nitrile hydratase and amidase in Rhodococcus globerulus A-4 (PMID 14556637).
  - forward direction; recombinant; pH 7, 30 °C; concentration(3-Indoleacetaldoxime) 0.005 M, Vmax/Km(3-Indoleacetaldoxime) 0.0012 katal M^-1 g^-1, Km(3-Indoleacetaldoxime) 0.00391 M, Vmax 4.683e-06 katal g^-1

Reaction: 3-Indoleacetaldoxime <-> H2O + 3-Indoleacetonitrile (SABIO-RK)
Pathways: Metabolic pathways; Tryptophan metabolism
KEGG Reaction: R04093
MetaNetX Reaction: MNXR148550
Rhea Reaction: 23159
MetaCyc Reaction: RXN-19841